MNXR177172: RXN-8309.c

Reaction: 1-(9Z,12Z,15Z)-octadecatrienoyl-2-(7Z,10Z,13Z)-hexadecatrienoyl-3-O-(beta-D-galactosyl)-sn-glycerol (MNXM62079) = 1-18:3-2-16:2-monogalactosyldiacylglycerol (MNXM7981)
Not balanced or not checked.
Compounds:
- 1-(9Z,12Z,15Z)-octadecatrienoyl-2-(7Z,10Z,13Z)-hexadecatrienoyl-3-O-(beta-D-galactosyl)-sn-glycerol (MNXM62079; chebi:90552), C43H70O10, charge 0, SMILES CC/C=C\C/C=C\C/C=C\CCCCCCCC(=O)OC[C@H](CO[C@@H]1O[C@H](CO)[C@H](O)[C@H](O)[C@H]1O)OC(=O)CCCCC/C=C\C/C=C\C/C=C\CC
- 1-18:3-2-16:2-monogalactosyldiacylglycerol (MNXM7981; metacycM:CPD-8078), C43H72O10, charge 0, SMILES CC/C=C\C/C=C\C/C=C\CCCCCCCC(=O)OC[C@H](CO[C@@H]1O[C@H](CO)[C@H](O)[C@H](O)[C@H]1O)OC(=O)CCCCC/C=C\C/C=C\CCCCC
EC numbers: 1.14.99.-

The same reaction in each source database:
- ModelSEED rxn24791 (RXN-8309.c): 1-(9Z,12Z,15Z-octadecatrienoyl)-2-(7Z,10Z-hexadecadienoyl)-3-O-beta-D-galactosyl-sn-glycerol = 2 H+ + 1-(9Z,12Z,15Z-octadecatrienoyl)-2-(7Z,10Z,13Z-hexadecatrienoyl)-3-O-beta-D-galactosyl-sn-glycerol
- ModelSEED rxn24792 (RXN-8309.d): 1-(9Z,12Z,15Z-octadecatrienoyl)-2-(7Z,10Z-hexadecadienoyl)-3-O-beta-D-galactosyl-sn-glycerol = 2 H+ + 1-(9Z,12Z,15Z-octadecatrienoyl)-2-(7Z,10Z,13Z-hexadecatrienoyl)-3-O-beta-D-galactosyl-sn-glycerol
- ModelSEED rxn32950 (RXN-8309; rxn1343_r): 1-(9Z,12Z,15Z-octadecatrienoyl)-2-(7Z,10Z-hexadecadienoyl)-3-O-beta-D-galactosyl-sn-glycerol = 2 H+ + 1-(9Z,12Z,15Z-octadecatrienoyl)-2-(7Z,10Z,13Z-hexadecatrienoyl)-3-O-beta-D-galactosyl-sn-glycerol
